Fonazine mesylate (USAN)
KEGG drug D01902
Also called: Dimetotiazine mesilate (JAN); Banistyl (TN)

## Properties
* Formula: C19H25N3O2S2. CH4SO3
* Exact mass: 487.1269
* Mol weight: 487.6564

## Efficacy
* Antimigraine, Serotonin receptor antagonist, H1 receptor antagonist

## Targets
* HTR2
* HRH1

## Pathways of the targets
* Calcium signaling pathway (hsa04020)
* Neuroactive ligand-receptor interaction (hsa04080)

## Interactions
* Drug interaction

## Class
* Anti-allergic agent
* DG01557  Histamine receptor antagonist
* DG01482  Histamine receptor H1 antagonist

## Classification
* Anatomical Therapeutic Chemical (ATC) classification > N NERVOUS SYSTEM > N02 ANALGESICS > N02C ANTIMIGRAINE PREPARATIONS > N02CX Other antimigraine preparations > N02CX05 Dimetotiazine
* Therapeutic category of drugs in Japan > 1  Agents affecting nervous system and sensory organs > 11  Agents affecting central nervous system > 114  Antipyretics and analgesics, anti-inflammatory agents > 1149  Others
* Drug groups > Anti-allergic agent > DG01557  Histamine receptor antagonist > DG01482  Histamine receptor H1 antagonist > DG00843  Dimetotiazine
* Drug classes > Anti-allergic agent > DG01482  Histamine receptor H1 antagonist
* Target-based classification of drugs > G Protein-coupled receptors > Rhodopsin family > Histamine > HRH1
* Target-based classification of drugs > G Protein-coupled receptors > Rhodopsin family > Serotonin > HTR2

## Comment
* Phenothiazine derivative
* Therapeutic category: 1149
* ATC code: N02CX05
* Chemical structure group: DG00843
* Product (DG00843): D01902<JP>

## Cross-references
* CAS: 7455-39-2
* PubChem: 7848964
* ChEBI: 31499
* LigandBox: D01902
